KIF5B
Type: protein
Organism: Homo sapiens
Identifier: P33176
Protein name: Kinesin-1 heavy chain

Curated causal relations that act on it:
1. DISC1 (Disrupted in schizophrenia 1 protein) up-regulates the activity of KIF5B by binding.
  Evidence (PMID 17202468; Homo sapiens, neuron): We identified Kinesin-1, a microtubule-dependent and plus-end directed motor, as a DISC1-interacting molecule. Our results show that DISC1 links Kinesin-1 to the NUDEL/LIS1/14-3-3ε complex, serves as the cargo receptor, and regulates the transport of the complex to axons, leading to axon elongation. DISC1 directly interacted with kinesin heavy chain of Kinesin-1. Kinesin-1 interacted with the NUDEL/LIS1/14-3-3ε complex through DISC1
2. DOP1A-MON2, golgi-endosome traffic complex (complex: DOP1A, MON2) up-regulates the activity of KIF5B by binding.
  Evidence (PMID 31324770; Homo sapiens): Here, we find that Dopey1 and Mon2 assemble into a complex and localize to the Golgi, endolysosome and endoplasmic reticulum exit site. The Golgi localization of Dopey1 and Mon2 requires their binding to phosphatidylinositol-4-phosphate and phosphatidic acid, respectively, two lipids known for the biogenesis of membrane carriers and the specification of organelle identities. The N-terminus of Dopey1 further interacts with kinesin-1, a plus-end or centrifugal-direction microtubule motor. Dopey1-Mon2 complex functions as a dual-lipid-regulated cargo-adaptor to recruit kinesin-1 to secretory and endocytic organelles or membrane carriers for centrifugally biased bidirectional transport.
3. KTN1 (Kinectin) up-regulates KIF5B by binding.
  Evidence (PMID 15316074; Homo sapiens): This study demonstrated the effect of kinectin-kinesin interaction on lysosome dynamics and observed that the kinesin-binding domain of kinectin can significantly enhance the mt-stimulated atpase activity of kinesin.